TGFBRAP1: innate immunity interactions
Curated in InnateDB. Organism: Homo sapiens.

- TGFBRAP1 interacts with TGFBR1 (physical association). anti tag coimmunoprecipitation, kidney cell line, PMID 9545258